L-Cystine (cpd00381) in ModelSEED biochemistry

formula C6H12N2O4S2, charge 0, mass 240.0; SMILES [NH3+][C@@H](CSSC[C@H]([NH3+])C(=O)[O-])C(=O)[O-]; InChIKey LEVWYRKDKASIDU-IMJSIDKUSA-N

Synonyms: (2R,2'R)-3,3'-disulfanediylbis(2-ammoniopropanoate); (2R,2'R)-3,3'-dithiobis(2-ammoniopropanoate); L-Dicysteine; L-alpha-Diamino-beta-dithiolactic acid

KEGG C00491; MetaCyc L-CYSTINE; ChEBI 35491; BiGG Lcystin, cysi__L

Formed in:
- NADP + 2 L-Cysteine <=> NADPH + H+ + L-Cystine (rxn00087, EC 1.8.1.10)
- NAD + 2 L-Cysteine <=> NADH + H+ + L-Cystine (rxn00644, EC 1.8.1.6)
- H2O [inside] + ATP [inside] + L-Cystine [outside] => ADP [inside] + Phosphate [inside] + H+ [inside] + L-Cystine [inside] (rxn10415, EC 3.A.1.3.-)
- 2 L-Cysteine => 2 H+ + L-Cystine (rxn11118)
- L-Cysteine + L-Selenocysteine => Sulfate + L-Cystine (rxn39341)
- Thiocysteine + Dehydroalanine => L-Cystine (rxn53243)
- 2 H2O + L-cystine-bis-glycine <=> 2 Glycine + L-Cystine (rxn54888)
- H+ [outside] + L-Cystine [outside] <=> H+ [inside] + L-Cystine [inside] (rxn56038)
- L-Cystine [inside] + Na+ [inside] <=> L-Cystine [outside] + Na+ [outside] (rxn56496)
- 2 L-Cysteine => 2 GSH + L-Cystine (rxn59428)
- L-Cystine <=> L-Cystine (rxn60755)
- H+ [outside] + L-Cystine [inside] <=> H+ [inside] + L-Cystine [inside] (rxn60759)
- H2O [inside] + ATP [inside] + L-Cystine [outside] => ADP [inside] + Phosphate [inside] + H+ [inside] + L-Cystine [outside] (rxn60799)
Consumed in:
- 2 GSH + L-Cystine <=> 2 L-Cysteine + Oxidized glutathione (rxn00826, EC 1.8.4.4)
- H2O + L-Cystine <=> NH3 + Pyruvate + Thiocysteine (rxn01735, EC 4.4.1.1, 4.4.1.8)
- Sulfate + L-Cystine <=> L-Cysteine + S-sulfocysteine (rxn01736, EC 1.8.4.3)
- 0.378 L-Glutamate + 0.74 Glycine + 0.624 L-Alanine + 0.38 L-Lysine + 0.417 L-Aspartate + 0.319 L-Arginine + 0.529 L-Serine + 0.372 L-Methionine + 0.272 L-Tryptophan + 0.336 L-Phenylalanine + 0.307 L-Tyrosine + 0.423 L-Leucine + 0.358 L-Histidine + 0.483 L-Proline + 0.474 L-Valine + 0.467 L-Threonine + 0.423 L-Isoleucine + 0.231 L-Cystine <=> Amino acid (rxn31586)
- 1.527 L-Glutamate + 0.044 Glycine + 1.153 L-Alanine + 5.7e-05 L-Lysine + 0.414 L-Aspartate + 0.096 L-Arginine + 0.612 L-Serine + 0.123 L-Methionine + 0.004 L-Tryptophan + 0.313 L-Phenylalanine + 0.244 L-Tyrosine + 1.509 L-Leucine + 0.091 L-Histidine + 0.762 L-Proline + 0.249 L-Valine + 0.175 L-Threonine + 0.464 L-Isoleucine + 0.031 L-Cystine <=> Protein (rxn31601)
- H2O + O2 + L-Cystine => NH3 + H2O2 + (2R)-2-amino-2-carboxylatoethyl-disulfanyl-oxopropanoate (rxn55019)